ModelSEED biochemistry: reactions without an EC number (Primary Database) (part 88 of 108)

21104 reactions.

2 1'-[1,2-di-(9Z-octadecenoyl)-sn-glycero-3-phospho]-3'-[1-(9Z-octadecenoyl)-sn-glycero-3-phospho]-glycerol <=> 1',3'-bis[1,2-di-(9Z-octadecenoyl)-sn-glycero-3-phospho]-glycerol + 1',3'-bis-[1-(9Z-octadecenoyl)-sn-glycero-3-phospho]-glycerol
  67784, rxn56395; dG'0 0.0 +/- 0.0 kcal/mol (eQuilibrator); Rhea 67784, 67785, 67786, 67787
2 1'-[1,2-diacyl-sn-glycero-3-phospho],3'-[1-acyl-sn-glycero-3-phospho]-glycerol <=> a cardiolipin + 1',3'-bis-[1-acyl-sn-glycero-3-phospho]-glycerol
  67788, rxn56396; Rhea 67788, 67789, 67790, 67791
ribonucleotidyl-uridine-RNA <=> a 3'-end 2',3'-cyclophospho-ribonucleotide-RNA + a 5'-end dephospho-uridine-RNA
  67792, rxn56397; Rhea 67792, 67793, 67794, 67795; not balanced as written (CPDFORMERROR)
a ribonucleotidyl-ribonucleotide-RNA <=> a 3'-end 2',3'-cyclophospho-ribonucleotide-RNA + a 5'-end dephospho-ribonucleoside-RNA
  67796, rxn56398; Rhea 67796, 67797, 67798, 67799; not balanced as written (CPDFORMERROR)
2 O2 + 2 2-Oxoglutarate + N(6),N(6)-dimethyl-L-lysyl(27)-[histone H3] <=> 2 CO2 + 2 Succinate + 2 Formaldehyde + L-lysyl(27)-[histone H3]
  67800, rxn56399; Rhea 67800, 67801, 67802, 67803; not balanced as written (CPDFORMERROR)
O2 + 2-Oxoglutarate + N(6)-methyl-L-lysyl(20)-[histone H4] <=> CO2 + Succinate + Formaldehyde + L-lysyl(20)-[histone H4]
  67804, rxn56400; Rhea 67804, 67805, 67806, 67807; not balanced as written (CPDFORMERROR)
S-Adenosyl-L-methionine + L-lysyl(8)-[histone H2AZ] <=> S-Adenosyl-homocysteine + H+ + N(6)-methyl-L-lysyl(8)-[histone H2AZ]
  67808, rxn56401; Rhea 67808, 67809, 67810, 67811; not balanced as written (CPDFORMERROR)
UDP-N-acetylglucosamine + a (3R)-hydroxyacyl-[ACP] <=> ACP + a UDP-3-O-[(3R)-3-hydroxyacyl]-N-acetyl-alpha-D-glucosamine
  67812, rxn56402; Rhea 67812, 67813, 67814, 67815; not balanced as written (CPDFORMERROR)
H2O + a UDP-3-O-[(3R)-3-hydroxyacyl]-N-acetyl-alpha-D-glucosamine <=> Acetate + a UDP-3-O-[(3R)-3-hydroxyacyl]-alpha-D-glucosamine
  67816, rxn56403; Rhea 67816, 67817, 67818, 67819
1-(9Z-hexadecenoyl)-sn-glycero-3-phosphocholine + 1'-[1,2-di-(9Z-octadecenoyl)-sn-glycero-3-phospho]-3'-[1-(9Z-octadecenoyl)-2-hexadecanoyl-sn-glycero-3-phospho]-glycerol <=> 1'-[1,2-di-(9Z-octadecenoyl)-sn-glycero-3-phospho]-3'-[1-(9Z-octadecenoyl)-sn-glycero-3-phospho]-glycerol + 1-(9Z-hexadecenoyl)-2-hexadecanoyl-sn-glycero-3-phosphocholine
  67820, rxn56404; dG'0 0.0 +/- 0.0 kcal/mol (eQuilibrator); Rhea 67820, 67821, 67822, 67823
H2O + a UDP-2-N,3-O-bis[(3R)-3-hydroxyacyl]-alpha-D-glucosamine <=> 2 H+ + UMP + a lipid X
  67824, rxn56405; Rhea 67824, 67825, 67826, 67827
a UDP-2-N,3-O-bis[(3R)-3-hydroxyacyl]-alpha-D-glucosamine + a lipid X <=> UDP + H+ + a lipid A disaccharide
  67828, rxn56406; Rhea 67828, 67829, 67830, 67831
O2 + 2-Oxoglutarate + N(6)-methyl-L-lysyl(27)-[histone H3] <=> CO2 + Succinate + Formaldehyde + L-lysyl(27)-[histone H3]
  67832, rxn56407; Rhea 67832, 67833, 67834, 67835; not balanced as written (CPDFORMERROR)
1,2-(9Z-octadecenoyl)-sn-glycero-3-phosphocholine + 1'-[1,2-di-(9Z,12Z-octadecadienoyl)-sn-glycero-3-phospho]-3'-[1-(9Z,12Z-octadecadienoyl)-sn-glycero-3-phospho]-glycerol <=> 1-Oleoylglycerophosphocholine + 1'-[1,2-di-(9Z,12Z-octadecadienoyl)-sn-glycero-3-phospho]-3'-[1-(9Z,12Z-octadecadienoyl)-2-(9Z-octadecenoyl)-sn-glycero-3-phospho]-glycerol
  67836, rxn56408; dG'0 -0.0 +/- 0.0 kcal/mol (eQuilibrator); Rhea 67836, 67837, 67838, 67839
ATP + a lipid A disaccharide <=> ADP + H+ + a lipid IVA
  67840, rxn56409; Rhea 67840, 67841, 67842, 67843
CMP-KDO + a lipid IVA <=> CMP + H+ + an alpha-Kdo-(2->6)-lipid IVA
  67844, rxn56410; Rhea 67844, 67845, 67846, 67847
ATP + CoA + Eicosapentaenoic acid <=> PPi + AMP + (5Z,8Z,11Z,14Z,17Z)-Icosapentaenoyl-CoA
  67848, rxn56411; dG'0 -3.2 +/- 1.6 kcal/mol (dGPredictor); Rhea 67848, 67849, 67850, 67851
O2 + FMNH2 => FMN-N(5)-peroxide
  67852, rxn56412; MetaCyc RXN-22443; Rhea 67852, 67853, 67854, 67855
3-phosphoadenylylsulfate + 3-O-{N-acetyl-beta-D-glucosaminyl-(1->3)-beta-D-galactosyl-(1->3)-N-acetyl-alpha-D-galactosaminyl}-L-threonyl-[protein] <=> Adenosine 3-5-bisphosphate + H+ + 3-O-{6-O-sulfo-N-acetyl-beta-D-glucosaminyl-(1->3)-beta-D-galactosyl-(1->3)-N-acetyl-alpha-D-galactosaminyl}-L-threonyl-[protein]
  67856, rxn56413; Rhea 67856, 67857, 67858, 67859; not balanced as written (CPDFORMERROR)
3-phosphoadenylylsulfate + 3-O-{N-acetyl-beta-D-glucosaminyl-(1->3)-beta-D-galactosyl-(1->3)-N-acetyl-alpha-D-galactosaminyl}-L-seryl-[protein] <=> Adenosine 3-5-bisphosphate + H+ + 3-O-{6-O-sulfo-N-acetyl-beta-D-glucosaminyl-(1->3)-beta-D-galactosyl-(1->3)-N-acetyl-alpha-D-galactosaminyl}-L-seryl-[protein]
  67860, rxn56414; Rhea 67860, 67861, 67862, 67863; not balanced as written (CPDFORMERROR)
3-phosphoadenylylsulfate + 3-O-{beta-D-galactosyl-(1->3)-[N-acetyl-beta-D-glucosaminyl-(1->6)]-N-acetyl-alpha-D-galactosaminyl}-L-threonyl-[protein] <=> Adenosine 3-5-bisphosphate + H+ + 3-O-{beta-D-galactosyl-(1->3)-[6-O-sulfo-N-acetyl-beta-D-glucosaminyl-(1->6)]-N-acetyl-alpha-D-galactosaminyl}-L-threonyl-[protein]
  67864, rxn56415; Rhea 67864, 67865, 67866, 67867; not balanced as written (CPDFORMERROR)
3-phosphoadenylylsulfate + 3-O-{beta-D-galactosyl-(1->3)-[N-acetyl-beta-D-glucosaminyl-(1->6)]-N-acetyl-alpha-D-galactosaminyl}-L-seryl-[protein] <=> Adenosine 3-5-bisphosphate + H+ + 3-O-{beta-D-galactosyl-(1->3)-[6-O-sulfo-N-acetyl-beta-D-glucosaminyl-(1->6)]-N-acetyl-alpha-D-galactosaminyl}-L-seryl-[protein]
  67868, rxn56416; Rhea 67868, 67869, 67870, 67871; not balanced as written (CPDFORMERROR)
UDP-D-galactopyranose + 3-O-{beta-D-galactosyl-(1->3)-[6-O-sulfo-N-acetyl-beta-D-glucosaminyl-(1->6)]-N-acetyl-alpha-D-galactosaminyl}-L-threonyl-[protein] <=> UDP + H+ + 3-O-{beta-D-galactosyl-(1->3)-[beta-D-galactosyl-(1->4)-6-O-sulfo-N-acetyl-beta-D-glucosaminyl-(1->6)]-N-acetyl-alpha-D-galactosaminyl}-L-threonyl-[protein]
  67872, rxn56417; Rhea 67872, 67873, 67874, 67875; not balanced as written (CPDFORMERROR)
Adenosine 3-5-bisphosphate + H+ + Dopamine 4-O-sulfate => 3-phosphoadenylylsulfate + Dopamine
  67884, rxn56418; Rhea 67884, 67885, 67886, 67887
Adenosine 3-5-bisphosphate + H+ + 3,3',5'-triiodo-L-thyronine sulfate => 3-phosphoadenylylsulfate + 3,3',5'-Triiodo-L-thyronine
  67888, rxn56419; Rhea 67888, 67889, 67890, 67891
Adenosine 3-5-bisphosphate + H+ + 3,3'-diiodo-L-thyronine sulfate => 3-phosphoadenylylsulfate + 2-amino-3-[4-(4-hydroxy-3-iodophenoxy)-3-iodophenyl]propanoic acid
  67892, rxn56420; Rhea 67892, 67893, 67894, 67895
a 3'-end uridylyl-adenosine-RNA <=> Adenosine + a 3'-end 2',3'-cyclophospho-uridine-RNA
  67896, rxn56421; Rhea 67896, 67897, 67898, 67899; not balanced as written (CPDFORMERROR)
H+ + Glutaryl-CoA + Malonyl-acyl-carrierprotein- <=> CoA + CO2 + 3-oxo-6-carboxyhexanoyl-[ACP]
  67904, rxn56422; Rhea 67904, 67905, 67906, 67907; not balanced as written (CPDFORMERROR)
H2O + Primary-Alkyl-Sulfate-Esters <=> Sulfate + H+ + 1-Alcohol
  67908, rxn56423; Rhea 67908, 67909, 67910, 67911
H2O + [protein]-C-terminal L-amino acid-glycyl-phosphatidylserine <=> 1,2-diacyl-sn-glycero-3-phospho-L-serine-N-glycine + [protein]-C-terminal L--amino acid
  67912, rxn56424; Rhea 67912, 67913, 67914, 67915; not balanced as written (CPDFORMERROR)
UDPglucuronate + 3-O-{(1->[3)-alpha-D-Xyl-(1->3)-beta-D-GlcA-(1->](n)-4)-beta-D-Xyl-(1->4)-Rib-ol-P-Rib-ol-P-3-beta-D-GalNAc-(1->3)-beta-D-GlcNAc-(1->4)-O-6-P-alpha-D-Man}-L-Thr-[protein] <=> UDP + H+ + 3-O-{beta-D-GlcA-(1->[3)-alpha-D-Xyl-(1->3)-beta-D-GlcA-(1->](n)-4)-beta-D-Xyl-(1->4)-Rib-ol-P-Rib-ol-P-3-beta-D-GalNAc-(1->3)-beta-D-GlcNAc-(1->4)-O-6-P-alpha-D-Man}-L-Thr-[protein]
  67924, rxn56426; Rhea 67924, 67925, 67926, 67927; not balanced as written (CPDFORMERROR)
H2O + a 3'-end 2',3'-cyclophospho-uridine-RNA <=> H+ + a 3'-end 3'-phosphouridine-RNA
  67928, rxn56427; Rhea 67928, 67929, 67930, 67931; not balanced as written (CPDFORMERROR)
O2 + a 2-hydroxy carboxylate <=> H2O2 + H+ + a 2-oxocarboxylate
  67936, rxn56429; Rhea 67936, 67937, 67938, 67939
O2 + 2-hydroxyoctanoate => H2O2 + 2-oxooctanoate
  67940, rxn56430; Rhea 67940, 67941, 67942, 67943
O2 + 2-hydroxyhexadecanoate => H2O2 + 2-oxohexadecanoate
  67944, rxn56431; Rhea 67944, 67945, 67946, 67947
UDP-D-galactopyranose + 3-O-{beta-D-galactosyl-(1->3)-[6-O-sulfo-N-acetyl-beta-D-glucosaminyl-(1->6)]-N-acetyl-alpha-D-galactosaminyl}-L-seryl-[protein] <=> UDP + H+ + 3-O-{beta-D-galactosyl-(1->3)-[beta-D-galactosyl-(1->4)-6-O-sulfo-N-acetyl-beta-D-glucosaminyl-(1->6)]-N-acetyl-alpha-D-galactosaminyl}-L-seryl-[protein]
  67948, rxn56432; Rhea 67948, 67949, 67950, 67951; not balanced as written (CPDFORMERROR)
O2 + an omega-methyl-very-long-chain fatty acid + reduced [NADPH--hemoprotein reductase] <=> H2O + H+ + OMEGA-HYDROXY-FATTY-ACID + oxidized [NADPH--hemoprotein reductase]
  67952, rxn56433; Rhea 67952, 67953, 67954, 67955; not balanced as written (CPDFORMERROR)
S-Adenosyl-L-methionine + p-Aminophenylalanine <=> S-Adenosyl-homocysteine + H+ + 4-methylamino-L-phenylalanine
  67960, rxn56434; Rhea 67960, 67961, 67962, 67963
S-Adenosyl-L-methionine + 4-methylamino-L-phenylalanine <=> S-Adenosyl-homocysteine + H+ + 4-Dimethylamino-L-phenylalanine
  67964, rxn56435; Rhea 67964, 67965, 67966, 67967
H2O + presqualene diphosphate => Phosphate + H+ + presqualene monophosphate
  67968, rxn56436; dG'0 -6.7 +/- 1.5 kcal/mol (dGPredictor); Rhea 67968, 67969, 67970, 67971
N-Acetyl-L-leucine <=> N-acetyl-D-leucine
  67984, rxn56437; dG'0 0.0 +/- 0.0 kcal/mol (eQuilibrator); Rhea 67984, 67985, 67986, 67987
N-acetyl-L-glutamine <=> N-acetyl-D-glutamine
  67988, rxn56438; dG'0 0.0 +/- 0.0 kcal/mol (eQuilibrator); Rhea 67988, 67989, 67990, 67991
H+ + TCE + Donor-H2 <=> Cl- + cis-1,2-Dichloroethene + Sulfur-Acceptors
  67992, rxn56439; Rhea 67992, 67993, 67994, 67995; not balanced as written (CI:-2)
H+ + cis-1,2-Dichloroethene + Donor-H2 <=> Cl- + Chloroethylene + Sulfur-Acceptors
  67996, rxn56440; Rhea 67996, 67997, 67998, 67999; not balanced as written (CI:-2)
H+ + Vinylidene chloride + Donor-H2 <=> Cl- + Chloroethylene + Sulfur-Acceptors
  68000, rxn56441; Rhea 68000, 68001, 68002, 68003; not balanced as written (CI:-2)
H+ + Chloroethylene + Donor-H2 <=> Cl- + Ethylene + Sulfur-Acceptors
  68004, rxn56442; Rhea 68004, 68005, 68006, 68007; not balanced as written (CI:-2)
H2O + Geranylgeranyl diphosphate => Phosphate + H+ + (2E,6E,10E)-geranylgeranyl monophosphate
  68008, rxn56443; dG'0 -6.7 +/- 1.5 kcal/mol (dGPredictor); Rhea 68008, 68009, 68010, 68011
H2O + (2E,6E,10E)-geranylgeranyl monophosphate => Phosphate + Geranylgeraniol
  68016, rxn56444; dG'0 -3.6 +/- 0.3 kcal/mol (eQuilibrator); Rhea 68016, 68017, 68018, 68019
H2O + presqualene monophosphate => Phosphate + presqualene alcohol
  68024, rxn56445; dG'0 -3.7 +/- 0.3 kcal/mol (eQuilibrator); Rhea 68024, 68025, 68026, 68027
H2O + O2 + H+ + 6,8-dihydroxypurine => H2O2 + Urate
  68028, rxn56446; Rhea 68028, 68029, 68030, 68031
NADH + 2 H+ + (S)-cystathionine ketimine <=> NAD + (3R,5S)-2,3,5,6,7-pentahydro-1,4-thiazepine-3,5-dicarboxylate
  68032, rxn56447; Rhea 68032, 68033, 68034, 68035
NADPH + 2 H+ + (S)-cystathionine ketimine <=> NADP + (3R,5S)-2,3,5,6,7-pentahydro-1,4-thiazepine-3,5-dicarboxylate
  68036, rxn56448; Rhea 68036, 68037, 68038, 68039
NADPH + 2 H+ + (R)-lanthionine ketimine <=> NADP + (3R,5R)-1,4-thiomorpholine-3,5-dicarboxylate
  68040, rxn56449; Rhea 68040, 68041, 68042, 68043
GDP-beta-L-fucose + an alpha-Neu5Ac-(2->3)-beta-D-Gal-(1->4)-beta-D-GlcNAc-(1->3)-beta-D-Gal-(1->4)-beta-D-GlcNAc derivative <=> GDP + H+ + an alpha-Neu5Ac-(2->3)-beta-D-Gal-(1->4)-beta-D-GlcNAc-(1->3)-beta-D-Gal-(1->4)-[alpha-L-Fuc-(1->3)]-beta-D-GlcNAc derivative
  68044, rxn56450; Rhea 68044, 68045, 68046, 68047
S-Adenosyl-L-methionine + [protein]-D-aspartate <=> S-Adenosyl-homocysteine + [protein]-D-aspartate methyl ester
  68048, rxn56451; Rhea 68048, 68049, 68050, 68051; not balanced as written (CPDFORMERROR)
H2O + a ribonucleotidyl-ribonucleotide-RNA <=> H+ + a 3'-end 3'-phospho-ribonucleotide-RNA + a 5'-end dephospho-ribonucleoside-RNA
  68052, rxn56452; Rhea 68052, 68053, 68054, 68055; not balanced as written (CPDFORMERROR)
H2O + a 3'-end 2',3'-cyclophospho-ribonucleotide-RNA <=> H+ + a 3'-end 3'-phospho-ribonucleotide-RNA
  68056, rxn56453; Rhea 68056, 68057, 68058, 68059; not balanced as written (CPDFORMERROR)
O2 + 14-alpha-methylsteroids + reduced [NADPH--hemoprotein reductase] <=> H2O + H+ + 14a-Hydroxymethylsteroids + oxidized [NADPH--hemoprotein reductase]
  68060, rxn56454; Rhea 68060, 68061, 68062, 68063; not balanced as written (CPDFORMERROR)
O2 + 14a-Hydroxymethylsteroids + reduced [NADPH--hemoprotein reductase] <=> 2 H2O + H+ + 14a-formylsteroids + oxidized [NADPH--hemoprotein reductase]
  68064, rxn56455; Rhea 68064, 68065, 68066, 68067; not balanced as written (CPDFORMERROR)
O2 + 14a-formylsteroids + reduced [NADPH--hemoprotein reductase] <=> H2O + Formate + 2 H+ + Delta-14-steroids + oxidized [NADPH--hemoprotein reductase]
  68068, rxn56456; Rhea 68068, 68069, 68070, 68071; not balanced as written (CPDFORMERROR)
NADPH + H+ + Delta(2)-thiazoline-2-carboxylate <=> NADP + L-thiazolidine-2-carboxylate
  68072, rxn56457; dG'0 -4.7 +/- 0.7 kcal/mol (eQuilibrator); Rhea 68072, 68073, 68074, 68075
GTP + a 3'-end 3'-phospho-ribonucleotide-RNA + a 5'-end dephospho-ribonucleoside-RNA <=> PPi + GMP + a ribonucleotidyl-ribonucleotide-RNA
  68076, rxn56458; Rhea 68076, 68077, 68078, 68079; not balanced as written (CPDFORMERROR)
H2O + GTP + a 3'-end 2',3'-cyclophospho-ribonucleotide-RNA + a 5'-end dephospho-ribonucleoside-RNA <=> PPi + H+ + GMP + a ribonucleotidyl-ribonucleotide-RNA
  68080, rxn56459; Rhea 68080, 68081, 68082, 68083; not balanced as written (CPDFORMERROR)
GTP + L-histidyl-[RNA ligase] <=> PPi + N(pros)-(5'-guanosyl-phosphono)-L-histidyl-[RNA ligase]
  68084, rxn56460; Rhea 68084, 68085, 68086, 68087; not balanced as written (CPDFORMERROR)
H+ + a 3'-end 3'-phospho-ribonucleotide-RNA + N(pros)-(5'-guanosyl-phosphono)-L-histidyl-[RNA ligase] <=> a 3'-terminal ribonucleotide 3'-(5'-diphosphoguanosine)-RNA + L-histidyl-[RNA ligase]
  68088, rxn56461; Rhea 68088, 68089, 68090, 68091; not balanced as written (CPDFORMERROR)
a 5'-end dephospho-ribonucleoside-RNA + a 3'-terminal ribonucleotide 3'-(5'-diphosphoguanosine)-RNA <=> H+ + GMP + a ribonucleotidyl-ribonucleotide-RNA
  68092, rxn56462; Rhea 68092, 68093, 68094, 68095; not balanced as written (CPDFORMERROR)
H2O + a ribonucleotidyl-ribonucleotide-RNA <=> H+ + a 5'-end (5'-phospho)-ribonucleoside-RNA + a 3'-end ribonucleotide-RNA
  68096, rxn56463; Rhea 68096, 68097, 68098, 68099; not balanced as written (CPDFORMERROR)
O2 + Zeaxanthin => 3-hydroxy-9-apo-beta-caroten-9-one + (3R)-3-hydroxy-10'-apo-beta-carotenal
  68104, rxn56464; Rhea 68104, 68105, 68106, 68107
a 1,2-diacyl-3-O-(beta-D-galactosyl)-sn-glycerol + a 1,2-diacylglycerol <=> an acyl-3-O-(beta-D-galactosyl)-sn-glycerol + a triacylglycerol
  68116, rxn56465; Rhea 68116, 68117, 68118, 68119; not balanced as written (MI:C:-1/H:-1/O:-1/R:1)
C26-CoA + a 1,2-diacylglycerol <=> CoA + a triacylglycerol
  68120, rxn56466; Rhea 68120, 68121, 68122, 68123
Long-Chain-Acyl-ACPs + a 1,2-diacylglycerol <=> ACP + a triacylglycerol
  68124, rxn56467; Rhea 68124, 68125, 68126, 68127; not balanced as written (MI:C:-15/H:-28/N:-1/O:-1/R:-1|CI:-2)
Phytol + C26-CoA <=> CoA + a fatty acid phytyl ester
  68128, rxn56468; Rhea 68128, 68129, 68130, 68131
Phytol + Myristoyl-CoA <=> CoA + tetradecanoate phytyl ester
  68132, rxn56469; dG'0 -1.3 +/- 0.6 kcal/mol (eQuilibrator); Rhea 68132, 68133, 68134, 68135
NADPH + H+ + Acetophenone <=> NADP + (R)-alpha-methylbenzyl alcohol
  68136, rxn56470; dG'0 -6.4 +/- 0.3 kcal/mol (eQuilibrator); Rhea 68136, 68137, 68138, 68139
2 NADPH + 2 H+ + 2,5-hexanedione <=> 2 NADP + (2R,5R)-hexanediol
  68140, rxn56471; dG'0 -12.7 +/- 0.6 kcal/mol (eQuilibrator); Rhea 68140, 68141, 68142, 68143
NADPH + H+ + Ethyl acetoacetate <=> NADP + Ethyl (R)-3-hydroxybutanoate
  68144, rxn56472; dG'0 -6.4 +/- 0.3 kcal/mol (eQuilibrator); Rhea 68144, 68145, 68146, 68147
NADPH + H+ + 2-octanone <=> NADP + (2R)-octan-2-ol
  68148, rxn56473; dG'0 -6.4 +/- 0.3 kcal/mol (eQuilibrator); Rhea 68148, 68149, 68150, 68151
C26-CoA + a 1,3-diacylglycerol <=> CoA + a triacylglycerol
  68152, rxn56474; Rhea 68152, 68153, 68154, 68155
L-Glutamate + Geranyldiphosphate => PPi + N-geranyl-L-glutamate
  68156, rxn56475; MetaCyc RXN-20869; Rhea 68156, 68157, 68158, 68159
O2 + N-geranyl-L-glutamate + reduced [NADPH--hemoprotein reductase] <=> H2O + H+ + N-(8'-hydroxygeranyl)-L-glutamate + oxidized [NADPH--hemoprotein reductase]
  68160, rxn56476; Rhea 68160, 68161, 68162, 68163; not balanced as written (CPDFORMERROR)
O2 + N-(8'-hydroxygeranyl)-L-glutamate + reduced [NADPH--hemoprotein reductase] <=> 2 H2O + H+ + N-(8'-oxogeranyl)-L-glutamate + oxidized [NADPH--hemoprotein reductase]
  68164, rxn56477; Rhea 68164, 68165, 68166, 68167; not balanced as written (CPDFORMERROR)
O2 + N-(8'-oxogeranyl)-L-glutamate + reduced [NADPH--hemoprotein reductase] <=> H2O + 2 H+ + N-(7'-carboxy-7'-demethylgeranyl)-L-glutamate + oxidized [NADPH--hemoprotein reductase]
  68168, rxn56478; Rhea 68168, 68169, 68170, 68171; not balanced as written (CPDFORMERROR)
O2 + 2-Oxoglutarate + N-(7'-carboxy-7'-demethylgeranyl)-L-glutamate => H2O + CO2 + Succinate + Isodomoic acid A
  68172, rxn56479; MetaCyc RXN-20871; Rhea 68172, 68173, 68174, 68175
O2 + 2-Oxoglutarate + N-geranyl-L-glutamate => H2O + CO2 + Succinate + dainate A
  68176, rxn56480; MetaCyc RXN-20905; Rhea 68176, 68177, 68178, 68179
Phytol + Lauroyl-CoA <=> CoA + dodecanoate phytyl ester
  68188, rxn56481; dG'0 -1.3 +/- 0.6 kcal/mol (eQuilibrator); Rhea 68188, 68189, 68190, 68191
Phytol + Decanoyl-CoA <=> CoA + decanoate phytyl ester
  68192, rxn56482; dG'0 -1.3 +/- 0.6 kcal/mol (eQuilibrator); Rhea 68192, 68193, 68194, 68195
Myristoyl-CoA + 1,2-dihexanoylglycerol <=> CoA + 1,2-dihexanoyl-3-tetradecanoylglycerol
  68196, rxn56483; dG'0 -1.3 +/- 0.6 kcal/mol (eQuilibrator); Rhea 68196, 68197, 68198, 68199
Palmitoyl-CoA + 1,2-dihexanoylglycerol <=> CoA + 1,2-dihexanoyl-3-hexadecanoylglycerol
  68200, rxn56484; dG'0 -0.7 +/- 0.6 kcal/mol (eQuilibrator); Rhea 68200, 68201, 68202, 68203
strcoa + 1,2-dihexanoylglycerol <=> CoA + 1,2-dihexanoyl-3-octadecanoylglycerol
  68204, rxn56485; dG'0 -1.3 +/- 0.6 kcal/mol (eQuilibrator); Rhea 68204, 68205, 68206, 68207
1,2-dihexanoylglycerol + (7Z,10Z,13Z)-hexadecatrienoyl-CoA <=> CoA + 1,2-dihexanoyl-3-(7Z,10Z,13Z-hexadecatrienoyl)-glycerol
  68208, rxn56486; dG'0 -1.3 +/- 0.6 kcal/mol (eQuilibrator); Rhea 68208, 68209, 68210, 68211
Oleoyl-CoA + 1,2-dihexanoylglycerol <=> CoA + 1,2-dihexanoyl-3-(9Z-octadecenoyl)-glycerol
  68212, rxn56487; dG'0 -1.3 +/- 0.6 kcal/mol (eQuilibrator); Rhea 68212, 68213, 68214, 68215
alpha-Linolenoyl-CoA + 1,2-dihexanoylglycerol <=> CoA + 1,2-dihexanoyl-3-(9Z,12Z,15Z-octadecatrienoyl)-glycerol
  68216, rxn56488; dG'0 -1.3 +/- 0.6 kcal/mol (eQuilibrator); Rhea 68216, 68217, 68218, 68219
Phytol + (7Z,10Z,13Z)-hexadecatrienoyl-CoA <=> CoA + (7Z,10Z,13Z)-hexadecatrienoate phytyl ester
  68220, rxn56489; dG'0 -1.3 +/- 0.6 kcal/mol (eQuilibrator); Rhea 68220, 68221, 68222, 68223
O2 + 2-Oxoglutarate + H+ + prekainate => H2O + CO2 + Succinate + kainate lactone
  68224, rxn56490; MetaCyc RXN-20852; Rhea 68224, 68225, 68226, 68227
NADPH + Formaldehyde + H+ + dUMP => H2O + NADP + dTMP
  68268, rxn56498; Rhea 68268, 68269, 68270, 68271
C26-CoA + L-seryl-[protein] <=> CoA + O-fatty acyl-L-seryl-[protein]
  68272, rxn56499; Rhea 68272, 68273, 68274, 68275; not balanced as written (CPDFORMERROR)
Butyryl-CoA + L-seryl-[protein] <=> CoA + O-butanoyl-L-seryl-[protein]
  68276, rxn56500; Rhea 68276, 68277, 68278, 68279; not balanced as written (CPDFORMERROR)
Pentanoyl-CoA + L-seryl-[protein] <=> CoA + O-pentanoyl-L-seryl-[protein]
  68280, rxn56501; Rhea 68280, 68281, 68282, 68283; not balanced as written (CPDFORMERROR)
Hexanoyl-CoA + L-seryl-[protein] <=> CoA + O-hexanoyl-L-seryl-[protein]
  68284, rxn56502; Rhea 68284, 68285, 68286, 68287; not balanced as written (CPDFORMERROR)
heptanoyl-CoA + L-seryl-[protein] <=> CoA + O-heptanoyl-L-seryl-[protein]
  68288, rxn56503; Rhea 68288, 68289, 68290, 68291; not balanced as written (CPDFORMERROR)
Nonanoyl-CoA + L-seryl-[protein] <=> CoA + O-nonanoyl-L-seryl-[protein]
  68292, rxn56504; Rhea 68292, 68293, 68294, 68295; not balanced as written (CPDFORMERROR)
Lauroyl-CoA + L-seryl-[protein] <=> CoA + O-dodecanoyl-L-seryl-[protein]
  68296, rxn56505; Rhea 68296, 68297, 68298, 68299; not balanced as written (CPDFORMERROR)
Myristoyl-CoA + L-seryl-[protein] <=> CoA + O-tetradecanoyl-L-seryl-[protein]
  68300, rxn56506; Rhea 68300, 68301, 68302, 68303; not balanced as written (CPDFORMERROR)
3-phosphoadenylylsulfate + 3-O-{beta-D-GlcA-(1->[3)-alpha-D-Xyl-(1->3)-beta-D-GlcA-(1->](n)-4)-beta-D-Xyl-(1->4)-Rib-ol-P-Rib-ol-P-3-beta-D-GalNAc-(1->3)-beta-D-GlcNAc-(1->4)-O-6-P-alpha-D-Man}-L-Thr-[protein] <=> Adenosine 3-5-bisphosphate + H+ + 3-O-{O-3-S-beta-D-GlcA-(1->[3)-alpha-D-Xyl-(1->3)-beta-D-GlcA-(1->](n)-4)-beta-D-Xyl-(1->4)-Rib-ol-P-Rib-ol-P-3-beta-D-GalNAc-(1->3)-beta-D-GlcNAc-(1->4)-O-6-P-alpha-D-Man}-L-Thr-[protein]
  68304, rxn56507; Rhea 68304, 68305, 68306, 68307; not balanced as written (CPDFORMERROR)
H2O + 4-phosphopantothenate => Phosphate + PAN
  68332, rxn56508; Rhea 68332, 68333, 68334, 68335
H2O + (R)-4'-phosphopantetheine sulfonate => Phosphate + (R)-pantetheine sulfonate
  68336, rxn56509; dG'0 -1.6 +/- 0.4 kcal/mol (eQuilibrator); Rhea 68336, 68337, 68338, 68339
H2O + (R)-4'-phospho-S-sulfopantetheine => Phosphate + (R)-S-sulfopantetheine
  68340, rxn56510; dG'0 -2.9 +/- 0.3 kcal/mol (eQuilibrator); Rhea 68340, 68341, 68342, 68343
ATP + GTP <=> 2 PPi + 3',2'-cGAMP
  68344, rxn56511; Rhea 68344, 68345, 68346, 68347
ATP + GTP => PPi + pppA(2'-5')pG
  68348, rxn56512; Rhea 68348, 68349, 68350, 68351
pppA(2'-5')pG <=> PPi + 3',2'-cGAMP
  68352, rxn56513; Rhea 68352, 68353, 68354, 68355
O2 + L-Xylono-1,4-lactone => H2O2 + H+ + dehydro-L-arabinono-1,4-lactone
  68360, rxn56514; Rhea 68360, 68361, 68362, 68363
4--cytidine5-diphospho-2-C-methyl-D-erythritol <=> CMP + H+ + 2-C-methyl-D-erythritol 3,4-cyclophosphate
  68364, rxn56515; Rhea 68364, 68365, 68366, 68367
UDP-xylose + 3-O-{beta-D-GlcA-(1->[3)-alpha-D-Xyl-(1->3)-beta-D-GlcA-(1->](n)-4)-beta-D-Xyl-(1->4)-Rib-ol-P-Rib-ol-P-3-beta-D-GalNAc-(1->3)-beta-D-GlcNAc-(1->4)-O-6-P-alpha-D-Man}-L-Thr-[protein] <=> UDP + H+ + 3-O-{(1->[3)-alpha-D-Xyl-(1->3)-beta-D-GlcA-(1->](n+1)-4)-beta-D-Xyl-(1->4)-Rib-ol-P-Rib-ol-P-3-beta-D-GalNAc-(1->3)-beta-D-GlcNAc-(1->4)-O-6-P-alpha-D-Man}-L-Thr-[protein]
  68368, rxn56516; Rhea 68368, 68369, 68370, 68371; not balanced as written (CPDFORMERROR)
Pyruvate + L-Asparagine <=> L-Alanine + 2-Oxosuccinamate
  68372, rxn56517; Rhea 68372, 68373, 68374, 68375
L-Asparagine + Hydroxypyruvate <=> L-Serine + 2-Oxosuccinamate
  68380, rxn56518; Rhea 68380, 68381, 68382, 68383
Farnesyldiphosphate + L-tryptophyl-[protein] <=> PPi + (2S,3R)-3-farnesyl-2,3-dihydro-2,N(alpha)-cyclo-L-tryptophyl-[protein]
  68384, rxn56519; Rhea 68384, 68385, 68386, 68387; not balanced as written (CPDFORMERROR)
H2O2 + Acetate + H+ => H2O + peracetic acid
  68392, rxn56520; Rhea 68392, 68393, 68394, 68395
H2O + a percarboxylic acid <=> H2O2 + a carboxylate
  68396, rxn56521; Rhea 68396, 68397, 68398, 68399
Farnesyldiphosphate => PPi + gamma-gurjunene
  68400, rxn56522; Rhea 68400, 68401, 68402, 68403
O2 + (3R)-3-hydroxy-10'-apo-beta-carotenal => 3-hydroxy-9-apo-beta-caroten-9-one + 4,9-dimethyldodeca-2,4,6,8,10-pentaene-1,12-dial
  68424, rxn56523; Rhea 68424, 68425, 68426, 68427
O2 + Lutein => (3R)-3-hydroxy-10'-apo-beta-carotenal + (3R,6R)-hydroxy-alpha-ionone
  68428, rxn56524; Rhea 68428, 68429, 68430, 68431
O2 + Lutein => 3-hydroxy-9-apo-beta-caroten-9-one + (3R,6R)-3-hydroxy-10'-apo-alpha-carotenal
  68432, rxn56525; Rhea 68432, 68433, 68434, 68435
O2 + (3R,6R)-3-hydroxy-10'-apo-alpha-carotenal => 4,9-dimethyldodeca-2,4,6,8,10-pentaene-1,12-dial + (3R,6R)-hydroxy-alpha-ionone
  68436, rxn56526; Rhea 68436, 68437, 68438, 68439
O2 + beta-Cryptoxanthin => beta-apo-10'-carotenal + 3-hydroxy-9-apo-beta-caroten-9-one
  68440, rxn56527; Rhea 68440, 68441, 68442, 68443
O2 + 5-cis-lycopene => pseudoionone + 5-cis-10'-apo-lycopenal
  68444, rxn56528; Rhea 68444, 68445, 68446, 68447
O2 + 13-cis-lycopene => pseudoionone + 13-cis-10'-apo-lycopenal
  68448, rxn56529; Rhea 68448, 68449, 68450, 68451
(S)-3-hydroxyglutaryl-CoA <=> H2O + Glutaconyl-1-CoA
  68456, rxn56530; dG'0 0.6 +/- 0.4 kcal/mol (eQuilibrator); Rhea 68456, 68457, 68458, 68459
H2O + 2-butyloctyl sulfate => Sulfate + H+ + 2-butyloctan-1-ol
  68464, rxn56531; MetaCyc RXN-20156; Rhea 68464, 68465, 68466, 68467
(2Z,6Z)-Farnesyl diphosphate => PPi + (E)-gamma-Bisabolene
  68468, rxn56532; Rhea 68468, 68469, 68470, 68471
(2Z,6Z)-Farnesyl diphosphate => PPi + (E)-alpha-Bisabolene
  68472, rxn56533; Rhea 68472, 68473, 68474, 68475
H+ + 2R-HYDROPEROXY-FATTY-ACIDS <=> H2O + CO2 + RCHO
  68476, rxn56534; Rhea 68476, 68477, 68478, 68479
H+ + (2R)-2-hydroperoxyhexadecanoate => H2O + CO2 + Pentadecanal
  68480, rxn56535; Rhea 68480, 68481, 68482, 68483
H+ + (2R)-2-hydroperoxydodecanoate => H2O + CO2 + undecanal
  68484, rxn56536; Rhea 68484, 68485, 68486, 68487
H+ + (2R)-2-hydroperoxytetradecanoate => H2O + CO2 + Tridecanal
  68488, rxn56537; Rhea 68488, 68489, 68490, 68491
(2Z,6Z)-Farnesyl diphosphate => PPi + (Z)-beta-farnesene
  68504, rxn56538; Rhea 68504, 68505, 68506, 68507
Farnesyldiphosphate => PPi + (Z)-beta-farnesene
  68508, rxn56539; Rhea 68508, 68509, 68510, 68511
(2Z,6Z)-Farnesyl diphosphate => PPi + alpha-acoradiene
  68512, rxn56540; Rhea 68512, 68513, 68514, 68515
(2Z,6Z)-Farnesyl diphosphate => PPi + beta-acoradiene
  68516, rxn56541; Rhea 68516, 68517, 68518, 68519
Farnesyldiphosphate => PPi + beta-acoradiene
  68520, rxn56542; Rhea 68520, 68521, 68522, 68523
(2Z,6Z)-Farnesyl diphosphate => PPi + beta-bisabolene
  68524, rxn56543; Rhea 68524, 68525, 68526, 68527
Farnesyldiphosphate => PPi + beta-bisabolene
  68528, rxn56544; Rhea 68528, 68529, 68530, 68531
Farnesyldiphosphate => PPi + (Z)-alpha-bisabolene
  68532, rxn56545; Rhea 68532, 68533, 68534, 68535
(2Z,6Z)-Farnesyl diphosphate => PPi + alpha-Cedrene
  68540, rxn56546; Rhea 68540, 68541, 68542, 68543
(2Z,6Z)-Farnesyl diphosphate => PPi + beta-Farnesene
  68544, rxn56547; Rhea 68544, 68545, 68546, 68547
O2 + Ficusin + reduced [NADPH--hemoprotein reductase] <=> H2O + H+ + Xanthotoxol + oxidized [NADPH--hemoprotein reductase]
  68548, rxn56548; Rhea 68548, 68549, 68550, 68551; not balanced as written (CPDFORMERROR)
NADP + UDP-6-deoxy-N- acetylglucosamine <=> NADPH + H+ + UDP-2-acetamido-2,6-dideoxy-alpha-D-xylo-4-hexulose
  68552, rxn56549; dG'0 2.2 +/- 0.4 kcal/mol (eQuilibrator); Rhea 68552, 68553, 68554, 68555
NAD + UDP-6-deoxy-N- acetylglucosamine <=> NADH + H+ + UDP-2-acetamido-2,6-dideoxy-alpha-D-xylo-4-hexulose
  68556, rxn56550; dG'0 2.2 +/- 0.4 kcal/mol (eQuilibrator); Rhea 68556, 68557, 68558, 68559
NAD + Glyceraldehyde3-phosphate + Arsenate <=> NADH + H+ + 1-arsono-3-phospho-D-glycerate
  68560, rxn56551; MetaCyc RXN1YI0-11; Rhea 68560, 68561, 68562, 68563
O2 + 6-methoxycoumarin + reduced [NADPH--hemoprotein reductase] <=> H2O + H+ + Scopoletin + oxidized [NADPH--hemoprotein reductase]
  68564, rxn56552; Rhea 68564, 68565, 68566, 68567; not balanced as written (CPDFORMERROR)
N5-hydroxy-L-ornithine => H2O + (3S)-1,2-diazinane-3-carboxylate
  68568, rxn56553; Rhea 68568, 68569, 68570, 68571
10-Formyltetrahydrofolate + 4-amino-4,6-dideoxy-D-mannose <=> H+ + Tetrahydrofolate + GDP-N-formyl-alpha-D-perosamine
  68588, rxn56556; Rhea 68588, 68589, 68590, 68591
(S)-2,3-dihydroxypropane-1-sulfonate => H2O + 3-sulfopropaldehyde
  68600, rxn56558; dG'0 -8.1 +/- 0.3 kcal/mol (eQuilibrator); MetaCyc RXN-22109; Rhea 68600, 68601, 68602, 68603
(S)-2,3-dihydroxypropane-1-sulfonate => Sulfite + Acetol
  68604, rxn56559; MetaCyc RXN-22108; Rhea 68604, 68605, 68606, 68607
NADPH + H+ + Isatin <=> NADP + Dioxindole
  68608, rxn56560; Rhea 68608, 68609, 68610, 68611
NADPH + H+ + Alprostadil <=> NADP + prostaglandin F1
  68612, rxn56561; dG'0 -4.7 +/- 0.6 kcal/mol (eQuilibrator); Rhea 68612, 68613, 68614, 68615
NADPH + H+ + Cortisone <=> NADP + 20beta-dihydrocortisone
  68620, rxn56562; dG'0 -6.4 +/- 0.3 kcal/mol (eQuilibrator); Rhea 68620, 68621, 68622, 68623
phycoerythrobilin-L-cysteinyl(82)-[C-phycoerythrin alpha-subunit] <=> (2R,3E)-phycoerythrobilin + apo-L-cysteinyl(82)-[C-phycoerythrin alpha-subunit]
  68624, rxn56563; Rhea 68624, 68625, 68626, 68627; not balanced as written (CPDFORMERROR)
phycoerythrobilin-L-cysteinyl(48)/L-cysteinyl(59)-[C-phycoerythrin beta-subunit] <=> (2R,3E)-phycoerythrobilin + apo-L-cysteinyl(48)/L-cysteinyl(59)-[C-phycoerythrin beta-subunit]
  68628, rxn56564; Rhea 68628, 68629, 68630, 68631; not balanced as written (CPDFORMERROR)
Geranyldiphosphate => PPi + Sabinen
  68636, rxn56566; Rhea 68636, 68637, 68638, 68639
Geranyldiphosphate => PPi + Limonene
  68640, rxn56567; Rhea 68640, 68641, 68642, 68643
Geranyldiphosphate => PPi + alpha-thujene
  68644, rxn56568; Rhea 68644, 68645, 68646, 68647
NADPH + H+ + 3beta-hydroxycholest-5-en-7-one <=> NADP + 7beta-hydroxycholesterol
  68656, rxn56569; dG'0 -2.2 +/- 0.4 kcal/mol (eQuilibrator); Rhea 68656, 68657, 68658, 68659
3-phosphoadenylylsulfate + Estradiol 3-glucuronide 17beta-sulfate <=> Adenosine 3-5-bisphosphate + H+ + 17beta-estradiol 3-O-(3-sulfo-beta-D-glucuronate) 17-sulfate
  68660, rxn56570; Rhea 68660, 68661, 68662, 68663
Adenosine 3-5-bisphosphate + H+ + 17beta-estradiol 17-O-(3-sulfo-beta-D-glucuronate) => 3-phosphoadenylylsulfate + Glucuronosylestradiol
  68664, rxn56571; Rhea 68664, 68665, 68666, 68667
3-phosphoadenylylsulfate + 16alpha,17beta-Estriol 3-(beta-D-glucuronide) <=> Adenosine 3-5-bisphosphate + H+ + 16alpha,17beta-estriol 3-O-(3-sulfo-beta-D-glucuronate)
  68668, rxn56572; Rhea 68668, 68669, 68670, 68671
Adenosine 3-5-bisphosphate + H+ + 16alpha,17beta-estriol 16-O-(3-sulfo-beta-D-glucuronate) => 3-phosphoadenylylsulfate + 16-Glucuronide-estriol
  68672, rxn56573; Rhea 68672, 68673, 68674, 68675
3-phosphoadenylylsulfate + Estrone glucuronide <=> Adenosine 3-5-bisphosphate + H+ + estrone 3-O-(3-sulfo-beta-D-glucuronate)
  68676, rxn56574; Rhea 68676, 68677, 68678, 68679
3-phosphoadenylylsulfate + 3alpha,20alpha-dihydroxy-5beta-pregnane 3-O-(beta-D-glucuronate) <=> Adenosine 3-5-bisphosphate + H+ + 3alpha,20alpha-dihydroxy-5beta-pregnane 3-O-(3-sulfo-beta-D-glucuronate)
  68680, rxn56575; Rhea 68680, 68681, 68682, 68683
3-phosphoadenylylsulfate + Testosterone glucuronide <=> Adenosine 3-5-bisphosphate + H+ + testosterone 17-O-(3-sulfo-beta-D-glucuronate)
  68684, rxn56576; Rhea 68684, 68685, 68686, 68687
3-phosphoadenylylsulfate + 3beta-androst-5-en-17-one 3-O-(beta-D-glucuronate) <=> Adenosine 3-5-bisphosphate + H+ + 3beta-androst-5-en-17-one 3-O-(3-sulfo-beta-D-glucuronate)
  68688, rxn56577; Rhea 68688, 68689, 68690, 68691
3-phosphoadenylylsulfate + 3alpha,17alpha-dihydroxy-5beta-androstane-11-one-17beta-carboxylate 3-O-(beta-D-glucuronate) <=> Adenosine 3-5-bisphosphate + H+ + 3alpha,17alpha-dihydroxy-5beta-androstane-11-one-17beta-carboxylate 3-O-(3-sulfo-beta-D-glucuronate)
  68692, rxn56578; Rhea 68692, 68693, 68694, 68695
3-phosphoadenylylsulfate + Estradiol-17beta 3-glucuronide <=> Adenosine 3-5-bisphosphate + H+ + 17beta-estradiol 3-O-(3-sulfo-beta-D-glucuronate)
  68696, rxn56579; Rhea 68696, 68697, 68698, 68699
Adenosine 3-5-bisphosphate + H+ + 16alpha,17beta-estriol 17-O-(3-sulfo-beta-D-glucuronate) => 3-phosphoadenylylsulfate + 16alpha,17beta-Estriol 17-(beta-D-glucuronide)
  68700, rxn56580; Rhea 68700, 68701, 68702, 68703
3-phosphoadenylylsulfate + Etiocholan-3alpha-ol-17-one 3-glucuronide <=> Adenosine 3-5-bisphosphate + H+ + 3alpha-hydroxyetiocholan-17-one 3-O-(3-sulfo-beta-D-glucuronate)
  68704, rxn56581; Rhea 68704, 68705, 68706, 68707
O2 + Lanosterol + reduced [NADPH--hemoprotein reductase] <=> H2O + H+ + 26-hydroxylanosterol + oxidized [NADPH--hemoprotein reductase]
  68720, rxn56582; Rhea 68720, 68721, 68722, 68723; not balanced as written (CPDFORMERROR)
O2 + 26-hydroxylanosterol + reduced [NADPH--hemoprotein reductase] <=> 2 H2O + H+ + 26-oxolanosterol + oxidized [NADPH--hemoprotein reductase]
  68724, rxn56583; Rhea 68724, 68725, 68726, 68727; not balanced as written (CPDFORMERROR)
O2 + 26-oxolanosterol + reduced [NADPH--hemoprotein reductase] <=> H2O + 2 H+ + 3beta-hydroxy-lanosta-8, 24-dien-26-oate + oxidized [NADPH--hemoprotein reductase]
  68728, rxn56584; Rhea 68728, 68729, 68730, 68731; not balanced as written (CPDFORMERROR)
O2 + ganoderate DM + reduced [NADPH--hemoprotein reductase] <=> H2O + H+ + hainanate A + oxidized [NADPH--hemoprotein reductase]
  68732, rxn56585; Rhea 68732, 68733, 68734, 68735; not balanced as written (CPDFORMERROR)
O2 + ganoderate TR + reduced [NADPH--hemoprotein reductase] <=> H2O + H+ + ganoderate Jc + oxidized [NADPH--hemoprotein reductase]
  68736, rxn56586; Rhea 68736, 68737, 68738, 68739; not balanced as written (CPDFORMERROR)
NADPH + H+ + 3beta-hydroxycholest-5-en-7-one <=> NADP + 7alpha-Hydroxycholesterol
  68740, rxn56587; dG'0 -2.2 +/- 0.4 kcal/mol (eQuilibrator); Rhea 68740, 68741, 68742, 68743
8 ATP + 4 S-Adenosyl-L-methionine + 4 L-Leucine + 2 D-Lactate + 2 PLCT => 8 PPi + 8 AMP + 4 S-Adenosyl-homocysteine + 8 H+ + PF1022A
  68744, rxn56588; Rhea 68744, 68745, 68746, 68747
Glucose-1-phosphate + O-phospho-L-seryl-[protein] <=> D-glucose-1,6-biphosphate + L-seryl-[protein]
  68748, rxn56589; Rhea 68748, 68749, 68750, 68751; not balanced as written (CPDFORMERROR)
D-glucose-1,6-biphosphate + L-seryl-[protein] <=> alpha-D-Glucose 6-phosphate + O-phospho-L-seryl-[protein]
  68752, rxn56590; Rhea 68752, 68753, 68754, 68755; not balanced as written (CPDFORMERROR)